SMPD4, sphingomyelin phosphodiesterase 4, neutral membrane (neutral sphingomyelinase-3) (Homo sapiens)

Lipid-related gene in the LIPID MAPS Proteome Database (LMP006657). Gene ID 55627. UniProt Q9NXE4, B1PBA3.

Synonyms: NET13; NSMASE-3; NSMASE3
Map Location: 2q21.1
EC Number: 3.1.4.12
Summary: Sphingomyelinases (EC 3.1.4.12), such as SMPD4, catalyze the hydrolysis of membrane sphingomyelin to form phosphorylcholine and ceramide (Krut et al., 2006 [PubMed 16517606]).[supplied by OMIM, Mar 2008]
Biophysicochemical Properties: pH dependence: Optimum pH is 7.0. ;
Catalytic Activity: Sphingomyelin + H(2)O = N-acylsphingosine + phosphocholine.
Cofactor: Name=Mg(2+); Xref=ChEBI
Enzyme Regulation: Activated by phosphatidylserine and tumor necrosis factor (TNF). Inhibited by scyphostatin.
Function: Catalyzes the hydrolysis of membrane sphingomyelin to form phosphorylcholine and ceramide.
Subcellular Location: Endoplasmic reticulum membrane ; Single-pass membrane protein . Golgi apparatus membrane ; Single-pass membrane protein .
Tissue Specificity: Widely expressed, with highest levels in heart and skeletal muscle.
KEGG pathways: Metabolic pathways; Sphingolipid metabolism
BioCyc pathways: sphingomyelin metabolism
Reactome pathways: Glycosphingolipid metabolism
GO function: metal ion binding (IEA); sphingomyelin phosphodiesterase activity (TAS); sphingomyelin phosphodiesterase D activity (IDA)
GO process: cellular response to tumor necrosis factor (IDA); ceramide biosynthetic process (IDA); glycerophospholipid catabolic process (IDA); glycosphingolipid metabolic process (TAS); small molecule metabolic process (TAS); sphingolipid metabolic process (TAS); sphingomyelin catabolic process (IDA)
GO component: endoplasmic reticulum (IDA); endoplasmic reticulum membrane (TAS); Golgi apparatus (IDA); integral component of membrane (IEA); trans-Golgi network (IDA)
Domains: Sphingomyelin phosphodiesterase 4